Salb-GEM: Folate biosynthesis
Organism: Streptomyces albus J1074
2 reactions and 2 genes.
The model file names no subsystems; reactions are grouped by the subsystem or pathway that their identifiers have in BiGG, VMH, KEGG or MetaCyc, so a group may be only a fragment of its pathway.

- 4-Aminobenzoate + 6-hydroxymethyl dihydropterin ⇌ Dihydropteroate + H2O in the cytoplasm. Dihydropteroate synthase (EC 2.5.1.15), encoded by XNR_1663 or XNR_3436. Included by getModelFromHomology
- 2-Amino-4-hydroxy-6-(erythro-1,2,3-trihydroxypropyl)dihydropteridine triphosphate + H2O → Diphosphate + Dihydroneopterin phosphate in the cytoplasm. ATP-dependent DNA helicase (EC 3.6.1.67), no gene assigned. Included for functional fructose metabolism

Genes: XNR_1663, XNR_3436